chaetoviridin A biosynthetic gene cluster (FunBGCs FBGC00222)

Organism: Chaetomium globosum CBS 148.51
Core enzymes: NR-PKS, HR-PKS

Genes, in cluster order
- cazD (CHGG_07636; EAQ86383.1; 650 aa, -): transcription factor CazD
- cazE (CHGG_07637; EAQ86384.1; 462 aa, +): acyltransferase CazE
- cazF (CHGG_07638; EAQ86385.1; 2383 aa, +): polyketide synthase CazF
- cazG (CHGG_07639; EAQ86386.1; 696 aa, -): hypothetical protein CazG
- cazH (CHGG_07640; EAQ86387.1; 541 aa, +): putative transposase CazH
- cazI (CHGG_07641; EAQ86388.1; 564 aa, -): FAD-dependent halogenase CazI
- cazJ (CHGG_07642; EAQ86389.1; 616 aa, -): transcription factor CazJ
- cazK (CHGG_07643; EAQ86390.1; 587 aa, -): major facilitator superfamily transporter CazK
- cazL (CHGG_07644; EAQ86391.1; 455 aa, +): FAD-dependent monooxygenase CazL
- cazM (CHGG_07645; AKA40069.1; 2746 aa, +): polyketide synthase CazM
- cazN (CHGG_07648; EAQ86395.1; 642 aa, +): rhamnogalacturonate lyase CazN
- cazO (CHGG_07649; EAQ86396.1; 470 aa, -): FAD-linked oxidoreductase CazO
- cazP (CHGG_07650; EAQ86397.1; 343 aa, -): short-chain dehydrogenase/reductase CazP

References: PMID 23072467, doi:10.1021/ja3090498